# 4-Ethylphenol + NADPH + H+ + Oxygen <=> 1-(4'-Hydroxyphenyl)ethanol + NADP+ + H2O
KEGG reaction R06890

[Equation]
4-Ethylphenol + NADPH + H+ + Oxygen <=> 1-(4'-Hydroxyphenyl)ethanol + NADP+ + H2O

[Compounds]
- H2O (C00001, H2O)
- NADPH (C00005, C21H30N7O17P3)
- NADP+ (C00006, C21H29N7O17P3)
- Oxygen (C00007, O2)
- H+ (C00080, H)
- 4-Ethylphenol (C13637, C8H10O)
- 1-(4'-Hydroxyphenyl)ethanol (C13638, C8H10O2)

[Substrate-product pairs]
- NADPH / NADP+ (RC00001)
- 4-Ethylphenol / 1-(4'-Hydroxyphenyl)ethanol (RC00275)

[Pathways]
- Bisphenol degradation (map00363)
- Microbial metabolism in diverse environments (map01120)

[Enzymes]
- (EC 1.14.13.-)

[Comment]
- 4-ethylphenol methylenehydroxylase
